Organism: Homo sapiens
Source: HGNC, mainclass

Members (9):
1. CHCHD1, CHCHD10, CHCHD2, CHCHD3, CHCHD4, CHCHD5, CHCHD6, CHCHD7, COA4

Category: Coiled-coil-helix-coiled-coil-helix domain containing proteins